Relations between molecules in a Homo sapiens pathway from NCI Pathway Interaction Database.
These relations were computed from reaction records, so a cited paper may support only one of the underlying steps.

- Ca ++ affects CALM1 [PMID 9852580, 15381065, 15628869]; CALM2, CALM3 [PMID 9852580]; CDC42 [PMID 10930450, 12213839, 15536074, 16369480, 17459003]; RAC1 [PMID 10930450, 12213839, 14507966, 14657280, 15536074, 16176974 and 1 more]; RHOA [PMID 9029085, 9182672, 9600933, 10779358, 10980705, 11443056 and 17 more].
- Each of CSNK2A1, PPP2R5D changes the state of MAP1B [PMID 7690334].
- Each of IQGAP1, PAFAH1B1 changes the state of CDC42 [PMID 16369480]; RAC1 [PMID 14507966]; RHOA.
- LRPAP1 changes the state of LRP8, RELN, VLDLR [PMID 14724251].
- ABL1 controls phosphorylation of CDK5 [PMID 10896159].
- Each of CDK5, CDK5R1, CDK5R2 controls phosphorylation of NDEL1 [PMID 11163260].
- CSNK2A1 controls phosphorylation of PAFAH1B1 [PMID 10491172].
- Each of LRP8, RELN controls phosphorylation of ABL1 [PMID 12652307].
- Found in complexes with one another: DAB1, PAFAH1B1, PAFAH1B2, PAFAH1B3, RELN, VLDLR.
- Found in complexes with one another: DYNC1H1, DYNLT1, KATNA1, NDEL1, PAFAH1B1 [PMID 14681455, 24986880].
- Found in complexes with one another: DYNC1H1, MAP1B, PAFAH1B1.
- Found in complexes with one another: CLIP1, PAFAH1B1.
- Found in complexes with one another: IQGAP1, PAFAH1B1.
- Found in complexes with one another: NUDC, PAFAH1B1.
- Found in complexes with one another: PAFAH1B1, PLA2G7.
- Found in complexes with one another: LRP8, RELN.
- Found in complexes with one another: NDEL1, YWHAE.
- Found in complexes with one another: CALM1, IQGAP1.
- Found in complexes with one another: CALM2, IQGAP1.
- Found in complexes with one another: CALM3, IQGAP1.
- Found in complexes with one another: CDK5, CDK5R1 [PMID 14681455, 18507738].
- Found in complexes with one another: CDK5, CDK5R2 [PMID 14681455, 18507738].
- Found in complexes with one another: LRP8, LRPAP1.

Genes (30): ABL1, CALM1, CALM2, CALM3, CDC42, CDK5, CDK5R1, CDK5R2, CLIP1, CSNK2A1, DAB1, DYNC1H1, DYNLT1, IQGAP1, KATNA1, LRP8, LRPAP1, MAP1B, NDEL1, NUDC, PAFAH1B1, PAFAH1B2, PAFAH1B3, PLA2G7, PPP2R5D, RAC1, RELN, RHOA, VLDLR, YWHAE
Small molecules (1): Ca ++

Pathway: Lissencephaly gene (LIS1) in neuronal migration and development